ModelSEED model template for microbial. Each reaction is followed by the functional roles that bring it into a model.

Aliphatic aldoxime <=> H2O + Aliphatic nitrile (rxn07453; gapfilling)
H2O + Undecaprenyl phosphate alpha-L-Ara4FN <=> Formate + Undecaprenyl phosphate alpha-L-Ara4N (rxn07477; conditional)
2 NADPH + O2 + 3 H+ + 7,4'-Dihydroxyflavone <=> H2O + 2 NADP + 2,7,4'-Trihydroxyisoflavanone (rxn07528; conditional)
13(S)-HPOT <=> H2O + Etherolenic acid (rxn07661; gapfilling)
O2 + Eriodictyol chalcone <=> H2O + Bracteatin (rxn07795; conditional)
Naringin chalcone <=> Naringin (rxn07814; gapfilling)
H2O + trans-Zeatin riboside diphosphate <=> Phosphate + H+ + trans-Zeatin riboside monoiphosphate (rxn07853; gapfilling)
H2O + 4-Amino-2-methyl-5-diphosphomethylpyrimidine <=> Phosphate + H+ + 4-Amino-5-phosphomethyl-2-methylpyrimidine (rxn07971; gapfilling)
2 H2O + 2 H+ + Allantoate <=> CO2 + 2 NH3 + Ureidoglycolate (rxn08114; gapfilling)
H2O + NAD + AIR <=> NADH + 2 Formate + 4 H+ + 4-Amino-5-phosphomethyl-2-methylpyrimidine (rxn08131; gapfilling)
H2O + L-Prolinylglycine <=> Glycine + 2 H+ + L-Proline (rxn08133; gapfilling)
H2O + Bis(5'-adenosyl) pentaphosphate <=> ATP + ADP + 2 H+ (rxn08137; conditional)
NADP + L-Allothreonine <=> NADPH + H+ + L-2-Amino-acetoacetate (rxn08172; gapfilling)
ATP + H+ + Cbl <=> Calomide + Triphosphate (rxn08194; conditional)
ATP + CoA + D-Carnitine <=> ADP + Phosphate + D-carnitinyl-CoA (rxn08260; gapfilling)
4-5-dihydroxy-2-3-pentanedione <=> H2O + H+ + 4-hydroxy-5-methyl-3-2H-furanone (rxn08340; gapfilling)
H2O + O2 + 2,3-diketo5-methylthio-1-phosphopentane <=> Phosphate + Formate + 2 H+ + 4-methylthio 2-oxobutyrate (rxn08348; gapfilling)
3 H2O + 2 NAD + 2,3-diketo5-methylthio-1-phosphopentane <=> 2 NADH + Phosphate + Formate + 4 H+ + 4-methylthio 2-oxobutyrate (rxn08349; gapfilling)
Formate + H+ <=> CO2 + H2 (rxn08518; gapfilling)
psicoselysine <=> fructoselysine (rxn08531; gapfilling)
NAD + L-Galactonate <=> NADH + H+ + D-Tagaturonate (rxn08575; gapfilling)
ATP + GDP <=> AMP + Guanosine 3',5'-bis(diphosphate) (rxn08598; gapfilling)
H2O + Glycerophosphoserine <=> L-Serine + H+ + Glycerol-3-phosphate (rxn08668; gapfilling)
H2O + GTP + H+ <=> NH3 + XTP (rxn08679; gapfilling)
H+ + Palmitate + core oligosaccharide lipid A <=> H2O + hepta-acylated core oligosaccharide lipid A (rxn08789; gapfilling)
H2O + 2(alpha-D-Mannosyl-6-phosphate)-D-glycerate <=> Glycerate + D-mannose-6-phosphate (rxn08884; conditional)
  requires: mannosylglycerate hydrolase (EC 3.2.1.170)
two linked disacharide pentapeptide murein units (uncrosslinked, middle of chain) <=> H2O + D-Alanine + two disacharide linked murein units, pentapeptide crosslinked tetrapeptide (A2pm->D-ala) (middle of chain) (rxn08887; gapfilling)
two linked disacharide pentapeptide murein units (uncrosslinked, middle of chain) <=> H2O + Ala-Ala + two disacharide linked murein units, pentapeptide corsslinked tripeptide (A2pm->A2pm) (middle of chain) (rxn08888; gapfilling)
three linked disacharide pentapeptide murein units (uncrosslinked, middle of chain) <=> 2 D-Alanine + three disacharide linked murein units (pentapeptide crosslinked tetrapeptide (A2pm->D-ala) tetrapeptide corsslinked tetrapeptide (A2pm->D-ala)) (middle of chain) (rxn08889; gapfilling)
H2O + two linked disacharide pentapeptide murein units (uncrosslinked, middle of chain) <=> D-Alanine + two linked disacharide pentapeptide and tetrapeptide murein units (uncrosslinked, middle of chain) (rxn08892; gapfilling)
H2O + two linked disacharide pentapeptide murein units (uncrosslinked, middle of chain) <=> Ala-Ala + two linked disacharide pentapeptide and tripeptide murein units (uncrosslinked, middle of chain) (rxn08928; gapfilling)
H2O + O2 + N-Methyltryptophan <=> H2O2 + Formaldehyde + L-Tryptophan (rxn08965; gapfilling)
H2O + 2-Acetamido-5-oxopentanoate <=> Acetate + L-Glutamate5-semialdehyde (rxn08968; gapfilling)
H2O + XTP <=> Phosphate + H+ + XDP (rxn09012; gapfilling)
0.5 O2 + 2-Octaprenylphenol <=> 2-Octaprenyl-6-hydroxyphenol (rxn09044; gapfilling)
3 H2O + 2 ATP + NAD + 2-Octaprenylphenol <=> NADH + 2 ADP + 2 Phosphate + 3 H+ + 2-Octaprenyl-6-hydroxyphenol (rxn09045; gapfilling)
ATP + Phosphate <=> ADP + PPi (rxn09176; gapfilling)
H2O + Phosphonate <=> Phosphate + H+ + H2 (rxn09184; gapfilling)
H2O + L-Threonine phosphate <=> Phosphate + L-Threonine (rxn09212; gapfilling)
(2E)-Decenoyl-[acp] <=> cis-dec-3-enoyl-[acyl-carrier protein] (rxn09280; gapfilling)
ATP + Dephospho-CoA <=> Adenine + 2'-(5''-triphosphoribosyl)-3'-dephospho-CoA (rxn09320; conditional)
H2O + Phosphotyrosine <=> Phosphate + L-Tyrosine (rxn09336; gapfilling)
NAD + D-Gulitol <=> NADH + H+ + L-Sorbose (rxn09395; gapfilling)
2-Methylcitrate <=> Pyruvate + Succinate (rxn09402; gapfilling)
NADH + H+ + L-Glutamyl 5-phosphate <=> NAD + Phosphate + L-Glutamate5-semialdehyde (rxn09412; gapfilling)
H2O + CoA <=> Adenosine 3-5-bisphosphate + 2 H+ + Phosphopantetheine (rxn09532; gapfilling)
H2O + 3',5'-Cyclic IMP <=> H+ + IMP (rxn09560; gapfilling)
H2O + 3',5'-Cyclic dAMP <=> H+ + dAMP (rxn09561; gapfilling)
2 H2O + 0.5 O2 + NH3 + Pyridoxal <=> 2 H2O2 + PM (rxn09566; gapfilling)
H+ + 3-Octaprenyl-4-hydroxybenzoate (5 repeating units) <=> CO2 + 2-Octaprenylphenol (5 repeating units) (rxn09569; gapfilling)
3 NADPH + 3 O2 + 2 H+ + Lanosterol <=> 4 H2O + 3 NADP + Formate + 4,4-dimethylcholesta-8,14,24-trienol (rxn09617; gapfilling)
NAD + zymosterol intermediate 1 <=> NADH + CO2 + zymosterol intermediate 2 (rxn09625; gapfilling)
ATP + 2 Glycine <=> ADP + Phosphate + H+ + Glycylglycine (rxn09897; gapfilling)
H2O + NAD + undecanal <=> NADH + 2 H+ + undecanoate (rxn09957; gapfilling)
H2O + NAD + Tridecanal <=> NADH + 2 H+ + Tridecanoate (rxn09959; gapfilling)
H2O + NAD + heptadecanal <=> NADH + 2 H+ + heptadecanoate (C17:0) (rxn09963; gapfilling)
H2O + NAD + Octadecanal <=> NADH + 2 H+ + ocdca (rxn09964; gapfilling)
H2O + NAD + octanal <=> NADH + 2 H+ + octanoate (rxn09975; gapfilling)
H2O + NAD + nonanal <=> NADH + 2 H+ + Nonanoate (rxn09977; gapfilling)
2 H2O + Pyruvate + Oxaloacetate + H+ <=> 3 O2 + Pimelate (rxn10008; gapfilling)
H2O + ATP + CO2 + AIR <=> ADP + Phosphate + 2 H+ + 5'-Phosphoribosyl-4-carboxy-5-aminoimidazole (rxn10053; gapfilling)
H2O + CMP + H+ <=> NH3 + UMP (rxn10054; gapfilling)
NAD + Dihydrodipicolinate <=> NADH + H+ + Dipicolinate (rxn10061; gapfilling)
Undecaprenyl-diphospho-N-acetylmuramoyl--N-acetylglucosamine-L-ala-D-glu-meso-2-6-diaminopimeloyl-D-ala-D-ala <=> H+ + Bactoprenyl diphosphate + PeptidoglycansubunitofEscherichiacoli (rxn10076; gapfilling)
acyl-glycerophosphoethanolamine + Phospatidylglycerol (Ecoli) <=> Glycerophosphoethanolamine + acyl phosphatidylglycerol (rxn10085; gapfilling)
acyl-glycerophosphocholine + Phospatidylglycerol (Ecoli) <=> Glycerophosphocholine + acyl phosphatidylglycerol (rxn10086; gapfilling)
acyl-glycerophosphoglycerol + Phospatidylglycerol (Ecoli) <=> Glycerophosphoglycerol + acyl phosphatidylglycerol (rxn10087; gapfilling)
H2O + ATP + Cbl <=> Phosphate + PPi + Calomide (rxn10091; gapfilling)
H+ + phosphatidylserine (Ecoli) <=> CO2 + Phosphatidylethanolamine (Ecoli) (rxn10110; gapfilling)
0.004866 Palmitoyllipoteichoic acid (n=24), linked, unsubstituted + 0.001122 Myristoyllipoteichoic acid (n=24), linked, unsubstituted + 0.001761 Stearoyllipoteichoic acid (n=24), linked, unsubstituted + 0.003687 Isoheptadecanoyllipoteichoic acid (n=24), linked, unsubstituted + 0.008667 Anteisoheptadecanoyllipoteichoic acid (n=24), linked, unsubstituted + 0.0005365 Isotetradecanoyllipoteichoic acid (n=24), linked, unsubstituted + 0.009356 Isopentadecanoyllipoteichoic acid (n=24), linked, unsubstituted + 0.01585 Anteisopentadecanoyllipoteichoic acid (n=24), linked, unsubstituted + 0.002264 Isohexadecanoyllipoteichoic acid (n=24), linked, unsubstituted + 0.002269 Palmitoyllipoteichoic acid (n=24), linked, glucose substituted + 0.0005201 Myristoyllipoteichoic acid (n=24), linked, glucose substituted + 0.0008257 Stearoyllipoteichoic acid (n=24), linked, glucose substituted + 0.001724 Isoheptadecanoyllipoteichoic acid (n=24), linked, glucose substituted + 0.004053 Anteisoheptadecanoyllipoteichoic acid (n=24), linked, glucose substituted + 0.0002488 Isotetradecanoyllipoteichoic acid (n=24), linked, glucose substituted + 0.00435 Isopentadecanoyllipoteichoic acid (n=24), linked, glucose substituted + 0.00737 Anteisopentadecanoyllipoteichoic acid (n=24), linked, glucose substituted + 0.001056 Isohexadecanoyllipoteichoic acid (n=24), linked, glucose substituted + 0.002032 Palmitoyllipoteichoic acid (n=24), linked, N-acetyl-D-glucosamine + 0.0004655 Myristoyllipoteichoic acid (n=24), linked, N-acetyl-D-glucosamine + 0.0007401 Stearoyllipoteichoic acid (n=24), linked, N-acetyl-D-glucosamine + 0.001545 Isoheptadecanoyllipoteichoic acid (n=24), linked, N-acetyl-D-glucosamine + 0.003631 Anteisoheptadecanoyllipoteichoic acid (n=24), linked, N-acetyl-D-glucosamine + 0.0002227 Isotetradecanoyllipoteichoic acid (n=24), linked, N-acetyl-D-glucosamine + 0.003895 Isopentadecanoyllipoteichoic acid (n=24), linked, N-acetyl-D-glucosamine + 0.006599 Anteisopentadecanoyllipoteichoic acid (n=24), linked, N-acetyl-D-glucosamine + 0.0009457 Isohexadecanoyllipoteichoic acid (n=24), linked, N-acetyl-D-glucosamine + 0.006441 Palmitoyllipoteichoic acid (n=24), linked, D-alanine substituted + 0.00148 Myristoyllipoteichoic acid (n=24), linked, D-alanine substituted + 0.002339 Stearoyllipoteichoic acid (n=24), linked, D-alanine substituted + 0.004889 Isoheptadecanoyllipoteichoic acid (n=24), linked, D-alanine substituted + 0.01149 Anteisoheptadecanoyllipoteichoic acid (n=24), linked, D-alanine substituted + 0.0007078 Isotetradecanoyllipoteichoic acid (n=24), linked, D-alanine substituted + 0.01236 Isopentadecanoyllipoteichoic acid (n=24), linked, D-alanine substituted + 0.02094 Anteisopentadecanoyllipoteichoic acid (n=24), linked, D-alanine substituted + 0.002997 Isohexadecanoyllipoteichoic acid (n=24), linked, D-alanine substituted <=> Lipoteichoic acid content (rxn10200; gapfilling)
H2O + 1,2-diisoheptadecanoyl-sn-glycerol 3-phosphate <=> Phosphate + H+ + 1,2-Diisoheptadecanoyl-sn-glycerol (rxn10238; gapfilling)
H2O + 1,2-dianteisoheptadecanoyl-sn-glycerol 3-phosphate <=> Phosphate + H+ + 1,2-Dianteisoheptadecanoyl-sn-glycerol (rxn10239; gapfilling)
H2O + 1,2-diisotetradecanoyl-sn-glycerol 3-phosphate <=> Phosphate + H+ + 1,2-Diisotetradecanoyl-sn-glycerol (rxn10240; gapfilling)
H2O + 1,2-diisopentadecanoyl-sn-glycerol 3-phosphate <=> Phosphate + H+ + 1,2-Diisopentadecanoyl-sn-glycerol (rxn10241; gapfilling)
H2O + 1,2-dianteisopentadecanoyl-sn-glycerol 3-phosphate <=> Phosphate + H+ + 1,2-Dianteisopentadecanoyl-sn-glycerol (rxn10242; gapfilling)
H2O + 1,2-diisohexadecanoyl-sn-glycerol 3-phosphate <=> Phosphate + H+ + 1,2-Diisohexadecanoyl-sn-glycerol (rxn10243; gapfilling)
UDP-glucose + Diglucosyl-1,2 dipalmitoylglycerol <=> UDP + H+ + Triglucosyl-1,2 dipalmitoylglycerol (rxn10244; gapfilling)
UDP-glucose + Diglucosyl-1,2 dimyristoylglycerol <=> UDP + H+ + Triglucosyl-1,2 dimyristoylglycerol (rxn10245; gapfilling)
UDP-glucose + Diglucosyl-1,2 distearoylglycerol <=> UDP + H+ + Triglucosyl-1,2 distearoylglycerol (rxn10246; gapfilling)
UDP-glucose + Diglucosyl-1,2 diisoheptadecanoylglycerol <=> UDP + H+ + Triglucosyl-1,2 diisoheptadecanoylglycerol (rxn10247; gapfilling)
UDP-glucose + Diglucosyl-1,2 dianteisoheptadecanoylglycerol <=> UDP + H+ + Triglucosyl-1,2 dianteisoheptadecanoylglycerol (rxn10248; gapfilling)
UDP-glucose + Diglucosyl-1,2 diisotetradecanoylglycerol <=> UDP + H+ + Triglucosyl-1,2 diisotetradecanoylglycerol (rxn10249; gapfilling)
UDP-glucose + Diglucosyl-1,2 diisopentadecanoylglycerol <=> UDP + H+ + Triglucosyl-1,2 diisopentadecanoylglycerol (rxn10250; gapfilling)
UDP-glucose + Diglucosyl-1,2 dianteisopentadecanoylglycerol <=> UDP + H+ + Triglucosyl-1,2 dianteisopentadecanoylglycerol (rxn10251; gapfilling)
UDP-glucose + Diglucosyl-1,2 diisohexadecanoylglycerol <=> UDP + H+ + Triglucosyl-1,2 diisohexadecanoylglycerol (rxn10252; gapfilling)
ATP + CoA + H+ + fa1 <=> PPi + AMP + Iso-C14:0 CoA (rxn10404; gapfilling)
ATP + CoA + H+ + fa4 <=> PPi + AMP + Anteiso-C15:0 CoA (rxn10405; gapfilling)
ATP + CoA + H+ + fa3 <=> PPi + AMP + Iso-C15:0 CoA (rxn10406; gapfilling)
ATP + CoA + H+ + fa6 <=> PPi + AMP + Iso-C16:0 CoA (rxn10407; gapfilling)
ATP + CoA + H+ + fa12 <=> PPi + AMP + Anteiso-C17:0 CoA (rxn10408; gapfilling)
ATP + CoA + H+ + fa11 <=> PPi + AMP + Iso-C17:0 CoA (rxn10409; gapfilling)
4-ketofructose 1,6-bisphosphate <=> Phosphate + 4,5-diketo-6-deoxyfructose 1-phosphate (rxn10422; gapfilling)
H2O + N-Acetyl-D-glucosaminyl archaetidylinositol <=> Acetate + glucosaminyl archaetidyl-myo-inositol (rxn10431; gapfilling)
NAD + (S)-2-Hydroxyglutarate <=> NADH + 2-Oxoglutarate + H+ (rxn10432; conditional)
  requires: phosphoglycerate dehydrogenase (EC 1.1.1.95)
ATP + 1-Aminopropan-2-ol <=> ADP + H+ + (R)-1-Aminopropan-2-yl phosphate (rxn10439; gapfilling)
8 NADPH + 8 H+ + 2,3-di-O-geranyl-sn-glycero-1-phospho-myo-inositol <=> 8 NADP + 2,3-O-phytanyl-sn-glycero-1-phospho-myo-inositol (rxn10442; gapfilling)
8 NADPH + 8 H+ + 2,3-di-O-geranylgeranyl-sn-glyceroserine <=> 8 NADP + 2,3-O-phytanyl-sn-glycero-1-phosphoserine (rxn10444; gapfilling)
NADPH + NH3 + 2 H+ + tetrahydrodipicolinate <=> NADP + meso-2,6-Diaminopimelate (rxn10484; gapfilling)
H2O + NAD + 3,7-dideoxy-D-threo-hepto-2-amino-6-ulosonate <=> NADH + NH3 + H+ + 3,7-dideoxy-D-threo-hepto-2,6-diulosonate (rxn10501; gapfilling)
NADH + 2 H+ + coenzyme F390 precursor 1 <=> NAD + coenzyme F430 precursor 2 (rxn10509; gapfilling)
ATP + 7,8-dihydropterin-6-ylmethyl-1-(4-aminophenyl)-1-deoxy-5-[1-A-D-ribofuranosyl 5'-phosphate]-D-ribitol <=> ADP + 7,8-dihydropterin-6-ylmethyl-1-(4-aminophenyl)-1-deoxy-5-[1-A-D-ribofuranosyl 5'-diphosphate]-D-ribitol (rxn10547; gapfilling)
S-Adenosyl-L-methionine + didemethylated 7,8-dihydromethanopterin <=> S-Adenosyl-homocysteine + H+ + monomethylated 7,8-dihydromethanoterin (rxn10550; gapfilling)
7 NADPH + 7 H+ + 2-O-(3'hydroxy)geranyl-3-O-geranyl-sn-glycero-1-phospho-myo-inositol <=> 7 NADP + 2-O-(3'-hydroxyl)phytanyl-3-O-phytanyl-sn-glycero-1-phospho-myo-inositol (rxn10555; gapfilling)
7 NADPH + 7 H+ + 2-O-(3'-hydroxy)geranyl-3-O-geranyl-sn-glyceroserine <=> 7 NADP + 2-O-(3'-hydroxy)phytanyl-3-O-phytanyl-sn-glycero-l-phosphoserine (rxn10556; gapfilling)
H2O + L-Carnosine <=> beta-Alanine + L-Histidine (rxn10579; gapfilling)
H2O + L-sulfolactyl phosphate <=> Phosphate + L-sulfolactate (rxn10592; gapfilling)
H2O + N1-(5-Phospho-alpha-D-ribosyl)-5-hydroxybenzimidazole <=> Phosphate + N1-(alpha-D-ribosyl)-5-hydroxybenzimidazole (rxn10597; gapfilling)
Co2+ + Precorrin 2 <=> 5 H+ + Cobalt-precorrin 2 (rxn10600; gapfilling)
NAD + (-)threo-iso(homo)2citrate <=> NADH + CO2 + 2-oxoheptanedioic acid (rxn10610; gapfilling)
NAD + (-)threo-iso(homo)3citrate <=> NADH + CO2 + 2-oxooctanedioic acid (rxn10611; gapfilling)
NAD + Precorrin 2 <=> NADH + 2 H+ + sirohydrochlorin 2 (rxn10621; gapfilling)
S-Adenosyl-L-methionine + cyclopropanated alpha meroacid ACP (1 cyclopropane ring) <=> S-Adenosyl-homocysteine + H+ + cyclopropanated alpha meroacid ACP (2 cyclopropane rings) (rxn10641; gapfilling)
H2O + S-Adenosyl-L-methionine + methoxy meroacid ACP <=> S-Adenosyl-homocysteine + H+ + methyl hydroxy methoxy meroacid ACP (rxn10649; gapfilling)
S-Adenosyl-L-methionine + methyl hydroxy keto meroacid ACP (1 cyclopropane ring) <=> S-Adenosyl-homocysteine + H+ + cyclopropanated methyl hydroxy keto meroacid ACP (1 cyclopropane ring) (rxn10660; gapfilling)
S-Adenosyl-L-methionine + methoxy meroacid ACP <=> S-Adenosyl-homocysteine + H+ + cyclopropanated methoxy-meroacid ACP (1 cyclopropane ring) (rxn10662; gapfilling)
S-Adenosyl-L-methionine + cyclopropanated keto-meroacid ACP (1 cyclopropane ring) <=> S-Adenosyl-homocysteine + H+ + cyclopropanated keto-meroacid ACP (2 cyclopropane rings) (rxn10668; gapfilling)
5-phosphoarabinose pyrophosphate <=> 2 H+ + PRPP (rxn10693; gapfilling)
ATP + CoA + H+ + phenol palmitic acid <=> PPi + AMP + phenol palmitic coenzyme A (rxn10709; gapfilling)
2 NADPH + 3 H+ + D-methylmalonyl-CoA + methyl arachidic acid <=> H2O + 2 NADP + CoA + CO2 + di-methyl behenic acid (rxn10722; gapfilling)
10 NADPH + 14 H+ + 2 Malonyl-CoA + 2 D-methylmalonyl-CoA + eicosanoyl-ACP <=> 5 H2O + 10 NADP + 4 CoA + 2 CO2 + phthiocerol precursor bound ACP (rxn10723; gapfilling)
NADPH + O2 + H+ + UDP-MurNAc <=> H2O + NADP + UDP-N-glycolylmuramate (rxn10761; gapfilling)
ATP + CoA + Formate <=> PPi + AMP + Formyl-CoA (rxn10804; gapfilling)
NAD + mycothiol conjugated methanol <=> NADH + H+ + mycothiol conjugated aldehyde (rxn10805; gapfilling)
H2O + bimane conjugated mycothiol (mtb) <=> acetyl-cystine-bimane + 1D-myo-inositol 2-deoxy-D-glucopyranoside (rxn10809; gapfilling)
Maltoheptaose <=> maltooligosyltrehalose (rxn10815; gapfilling)
2 O2 + phthiocol (reduced) <=> 3 H+ + 2 O2- + phthiocol (oxidized) (rxn10843; gapfilling)
2 NADH + 3 H+ + 1-4-Dihydroxy-2-naphthoate <=> 2 H2O + 2 NAD + Menadione (rxn10844; gapfilling)
S-Adenosyl-L-methionine + 2-Demethylmenaquinone6 <=> S-Adenosyl-homocysteine + H+ + Menaquinone6 (rxn10845; gapfilling)
NAD + phthiocol (reduced) <=> NADH + 2 H+ + phthiocol (oxidized) (rxn10847; gapfilling)
2 NADPH + 3 H+ + 1-4-Dihydroxy-2-naphthoate <=> 2 H2O + 2 NADP + Menadione (rxn10848; gapfilling)
NADP + phthiocol (reduced) <=> NADPH + 2 H+ + phthiocol (oxidized) (rxn10850; gapfilling)
H2O + NADP + Octopine <=> NADPH + Pyruvate + L-Arginine + H+ (rxn10869; gapfilling)
ATP + H+ + Spectinomycin <=> PPi + 3''-Adenylylspectinomycin (rxn10886; gapfilling)
(nothing) <=> (nothing) (rxn11291; gapfilling)
H2O + Xylobiose <=> 2 Xylose (rxn11293; gapfilling)
H2O + M_Crotonyl_Coa <=> M_3_Hydroxybutyryl_CoA (rxn11380; gapfilling)
H2O + cDPG <=> 2 H+ + DPG (rxn11411; gapfilling)
S-Adenosyl-L-methionine + tRNA uridine <=> S-Adenosyl-homocysteine + tRNA containing thymine (rxn11547; gapfilling)
S-Adenosyl-L-methionine + tRNA guanine <=> S-Adenosyl-homocysteine + H+ + tRNA containing N1-methylguanine (rxn11548; conditional)
S-Adenosyl-L-methionine + tRNA guanine <=> S-Adenosyl-homocysteine + H+ + tRNA containing N2-methylguanine (rxn11549; conditional)
S-Adenosyl-L-methionine + tRNA guanine <=> S-Adenosyl-homocysteine + tRNA containing N7-methylguanine (rxn11550; conditional)
H2O + Dolichyl phosphate D-mannose <=> H+ + D-Mannose + Dolichyl phosphate (rxn11553; conditional)
S-Adenosyl-L-methionine + tRNA guanine <=> S-Adenosyl-homocysteine + H+ + tRNA containing 2'-O-methylguanosine (rxn11564; conditional)
NAD + D-Apiitol <=> NADH + H+ + D-Apiose (rxn11570; conditional)
  requires: apiose 1-reductase (EC 1.1.1.114)
UDP-glucose + Gibberellin 1 <=> UDP + 3 H+ + Gibberellin 2-O-beta-D-glucoside (rxn11572; gapfilling)
H2O + Aryl dialkyl phosphate <=> H+ + Phenol + Dialkyl phosphate (rxn11584; conditional)
Protein serine + Dolichyl phosphate D-mannose <=> H+ + Dolichyl phosphate + O-D-Mannosylprotein (rxn11590; conditional)
  requires: dolichyl-phosphate-mannose-protein mannosyltransferase (EC 2.4.1.109)
H+ + Benzylpenicilloic acid <=> H2O + Penicillin G (rxn11599; conditional)
  requires: beta-lactamase (EC 3.5.2.6)
NAD + Vomifoliol <=> NADH + H+ + Dehydrovomifoliol (rxn11605; conditional)
  requires: vomifoliol dehydrogenase (EC 1.1.1.221)
S-Adenosyl-L-methionine + N-Benzoyl-4-hydroxyanthranilate <=> S-Adenosyl-homocysteine + H+ + N-Benzoyl-4-methoxyanthranilate (rxn11606; gapfilling)
H2O2 + 1,2-Bis(3,4-dimethoxyphenyl)propane-1,3-diol <=> H2O + Veratraldehyde + 1-(3,4-Dimethoxyphenyl)ethane-1,2-diol (rxn11608; conditional)
  requires: lignin peroxidase (EC 1.11.1.14)
NADPH + O2 + H+ + 5-Cholestene <=> H2O + NADP + 5,6alpha-Epoxy-5alpha-cholestane (rxn11621; conditional)
NAD + 4-(Phosphonooxy)-threonine <=> NADH + CO2 + 3-Amino-2-oxopropyl phosphate (rxn11663; conditional)
  requires: 4-hydroxythreonine-4-phosphate dehydrogenase (EC 1.1.1.262)
NADPH + O2 + 2 H+ + N-Hydroxy-L-tyrosine <=> 2 H2O + NADP + CO2 + (Z)-4-Hydroxyphenylacetaldehyde-oxime (rxn11673; conditional)
3 O2 + 6-(2-Amino-2-carboxyethyl)-7,8-dioxo-1,2,3,4,7,8-hexahydroquinoline- 2,4-dicarboxylate <=> 2 H2O + 2 H2O2 + H+ + Pyrroloquinoline-quinone (rxn11680; conditional)
NADP + 1,5-Anhydro-D-mannitol <=> NADPH + H+ + 1,5-Anhydro-D-fructose (rxn11728; conditional)
  requires: 1,5-anhydro-D-fructose reductase (1,5-anhydro-D-mannitol-forming) (EC 1.1.1.292)
D-Allothreonine <=> Glycine + Acetaldehyde (rxn11730; conditional)
NAD + 2-Hydroxyglutarate <=> NADH + 2-Oxoglutarate + H+ (rxn11732; conditional)
  requires: phosphoglycerate dehydrogenase (EC 1.1.1.95)
2 NADP + Tetrahydrobiopterin <=> 2 NADPH + 2 H+ + 6-Pyruvoyltetrahydropterin (rxn11742; conditional)
  requires: sepiapterin reductase (EC 1.1.1.153)
S-Adenosyl-L-methionine + Mercaptopurine <=> S-Adenosyl-homocysteine + H+ + 6-Methylmercaptopurine (rxn11764; gapfilling)
UDP-glucose + N6-Alkylaminopurine <=> UDP + H+ + N6-Alkylaminopurine-9-beta-D-glucoside (rxn11880; conditional)
S-Adenosyl-L-methionine + tRNA UpsiC <=> S-Adenosyl-homocysteine + H+ + tRNA TpsiC (rxn11951; conditional)
H2O + Glycerol 1,2-cyclic phosphate <=> H+ + DL-Glyceryl 1-phosphate (rxn11961; conditional)
O2 + 4-Coumarate <=> H2O + Caffeoquinone (rxn11971; conditional)
  requires: monophenol monooxygenase (EC 1.14.18.1)
H2O + Plasmenylcholine <=> Carboxylic acid + 1-Alkenylglycerophosphocholine (rxn11977; conditional)
NTP + beta-L-Aldose 1-phosphate <=> PPi + H+ + NDP-hexose (rxn11979; conditional)
H+ + 3-Carbamoyl-2-phenylpropionaldehyde <=> CO2 + NH3 + Atropaldehyde (rxn12036; gapfilling)
S-Adenosyl-L-methionine + Anhalonidine <=> S-Adenosyl-homocysteine + H+ + Anhalonine (rxn12092; conditional)
H2O + (+)-Bornyl-diphosphate <=> PPi + d-Borneol (rxn12170; conditional)
UDP-glucose + Sinapate <=> UDP + H+ + 4-O-beta-D-Glucosyl-sinapate (rxn12174; conditional)
UDP-glucose + 4-Coumarate <=> UDP + p-Coumaroyl-D-glucose (rxn12175; conditional)
NAD + D-Gulitol <=> NADH + H+ + L-Fructose (rxn12177; conditional)
  requires: D-iditol 2-dehydrogenase (EC 1.1.1.15)
S-Adenosyl-L-methionine + N-Methylserotonin <=> S-Adenosyl-homocysteine + H+ + Bufotenin (rxn12178; conditional)
  requires: amine N-methyltransferase (EC 2.1.1.49)
O2 + 2 2-Octaprenylphenol <=> 2 2-Octaprenyl-6-hydroxyphenol (rxn12225; gapfilling)
ATP + CoA + H+ + Dihydrocaffeic acid <=> PPi + AMP + 3,4-dihydroxyphenylpropionyl-coa (rxn12227; gapfilling)
H2O + propane nitrile <=> propane amide (rxn12231; gapfilling)
NADH + O2 + H+ + Octane <=> H2O + NAD + 1-Octanol (rxn12233; gapfilling)
H2O + 4-hydroxybenzylacetate <=> Acetate + H+ + 4-Hydroxy-benzylalcohol (rxn12238; gapfilling)
H2O + H+ + 4-Coumaroyl-CoA <=> 4-hydroxyphenyl-beta-hydroxypropionyl-coa (rxn12247; gapfilling)
NAD + 3-Hydroxystearoyl-CoA <=> NADH + H+ + 3-Oxostearoyl-CoA (rxn12277; gapfilling)
0.5 O2 + 2-Nitropropane <=> Nitrite + Acetone (rxn12295; gapfilling)
H2O + ethylsalicylate <=> H+ + Ethanol + SALC (rxn12297; gapfilling)
H2O + ATP + CO2 + AIR <=> ADP + Phosphate + 3 H+ + 5-phosphoribosyl-5-carboxyaminoimidazole (rxn12362; gapfilling)
NAD + Coniferol <=> NADH + H+ + Ferulaldehyde (rxn12675; gapfilling)
H2O + 4-Coumaroyl-CoA <=> Acetyl-CoA + p-Hydroxybenzaldehyde (rxn12676; gapfilling)
H+ + cis,cis-Muconate <=> mucolactone (rxn12678; gapfilling)
2 GSH + S-sulfocysteine <=> Sulfite + L-Cysteine + Oxidized glutathione (rxn12682; gapfilling)
C10:0-Medium-chain length Polyhydroxyalkanoate. + C12:0-Medium-chain length Polyhydroxyalkanoate. + C6:0-Medium-chain length Polyhydroxyalkanoate + C8:0-Medium-chain length Polyhydroxyalkanoate. <=> Medium-chain length Polyhydroxyalkanoate (Total) (rxn12766; gapfilling)
H2O + NAD + m-Tolualdehyde <=> NADH + 2 H+ + m-toluate (rxn12781; gapfilling)
H2O + NAD + p-Tolualdehyde <=> NADH + 2 H+ + Toluate (rxn12782; gapfilling)
H2O + 1-Phosphatidyl-1D-myo-inositol 3,5-bisphosphate <=> Phosphate + 1-Phosphatidyl-1D-myo-inositol 3-phosphate (rxn12947; gapfilling)
UDP-glucose + 1,3-beta-D-Glucan(n-1) <=> UDP + 1,3-beta-Glucan (rxn12948; gapfilling)
H2O + D-Glucosamine1-phosphate <=> NH3 + D-fructose-6-phosphate (rxn13141; gapfilling)
NADPH + O2 + H+ + L-Kynurenine <=> H2O + NADP + 3-Hydroxykynurenine (rxn13171; gapfilling)
0.5 O2 + 3-Hexaprenyl-4-hydroxybenzoate <=> 3-Hexaprenyl-4,5-dihydroxybenzoate (rxn13204; gapfilling)
S-Adenosyl-L-methionine + trans-Aconitate <=> S-Adenosyl-homocysteine + E-3-carboxyl-2-pentenedioate 5-methyl ester (rxn13218; gapfilling)
3 NADH + 3 O2 + 2 H+ + Lanosterol <=> 4 H2O + 3 NAD + Formate + 4,4-dimethylcholesta-8,14,24-trienol (rxn13341; gapfilling)
NADP + Precorrin 2 <=> NADPH + 2 H+ + Sirohydrochlorin (rxn13395; gapfilling)
2 NADH + O2 + 2 H+ <=> 2 H2O + 2 NAD (rxn13771; gapfilling)
H2O + 2-amino-2-deoxyisochorismic acid <=> Pyruvate + trans-2,3-dihydro-3-hydroxyanthranilic acid (rxn13823; gapfilling)
CoA + (R)-3-Hydroxydecanoyl-[acyl-carrier protein] <=> (S)-Hydroxydecanoyl-CoA + ACP (rxn13902; gapfilling)
NADPH + H+ + trans,trans-2,3,4,5-tetradehydroacyl-CoA (C8) <=> NADP + Trans-2,3-didehydroacyl-CoA (C8) (rxn13909; gapfilling)
UDP-N-acetyl-D-mannosamine (2NAc3N) acid <=> UDP-N-acetyl-D-mannosamine (2NAc(CH3C=NH)) acid (rxn13926; gapfilling)
2 Melitose <=> Sucrose + 3F-alpha-D-Galactosylraffinose (rxn13958; conditional)
H2O + S-Alkyl-thiohydroximate <=> NH3 + Pyruvate + Thiohydroximate (rxn13991; gapfilling)
(nothing) <=> (nothing) (rxn14003; conditional)
(nothing) <=> (nothing) (rxn14003; gapfilling)
(nothing) <=> (nothing) (rxn14003; gapfilling)
(nothing) <=> (nothing) (rxn14003; gapfilling)
(nothing) <=> (nothing) (rxn14003; gapfilling)
(nothing) <=> (nothing) (rxn14003; gapfilling)
(nothing) <=> (nothing) (rxn14003; gapfilling)
(nothing) <=> (nothing) (rxn14003; gapfilling)
UDP-glucose + Sarsasapogenin <=> UDP + H+ + Asparagoside A (rxn14076; gapfilling)
NADP + 7alpha,12alpha-Dihydroxy-5beta-cholestan-3-one <=> NADPH + H+ + 4-Cholesten-7alpha,12alpha-diol-3-one (rxn14092; gapfilling)
NADPH + H+ + Dihydrogeranylgeranyl diphosphate <=> NADP + Tetrahydrogeranylgeranyl diphosphate (rxn14094; conditional)
NAD + Aromatic primary alcohol <=> NADH + H+ + Aromatic aldehyde (rxn14095; gapfilling)
NADPH + 2 H+ + Cinchoninone <=> NADP + Cinchonine (rxn14101; gapfilling)
NH3 + beta-Alanine <=> 2 H2O + 3-Aminopropiononitrile (rxn14106; gapfilling)
2-Alkylmalic acid <=> 3-Alkylmalic acid (rxn14137; conditional)
O2 + 8'-apo-beta-Carotenol <=> 14'-apo-beta-Carotenal + 7-Hydroxy-6-methylhepta-3,5-dienal (rxn14139; conditional)
2 Melitose <=> Sucrose + Lychnose (rxn14145; gapfilling)
NADP + D-Threitol <=> NADPH + H+ + D-Erythrulose (rxn14150; conditional)
  requires: erythrulose reductase (EC 1.1.1.162)
NADPH + 2 H+ + Quinidinone <=> NADP + Quinidine (rxn14213; gapfilling)
ATP + 2-Deoxy-D-ribosyl-base <=> ADP + H+ + Deoxynucleoside 5'-phosphate (rxn14218; gapfilling)
O2 + L-Dopa <=> 4,5-seco-Dopa (rxn14235; gapfilling)
H2O + beta-D-Mannoside <=> D-Mannose + ROH (rxn14256; conditional)
  requires: beta-mannosidase (EC 3.2.1.25)
NAD + Menth-8-en-2-ol <=> NADH + H+ + Menth-8-en-2-one (rxn14267; conditional)
  requires: dihydrocarveol dehydrogenase (EC 1.1.1.296)
2 NADPH + O2 + 3 H+ + 2-Nitrophenol <=> H2O + 2 NADP + Nitrite + Catechol (rxn14269; conditional)
NADP + Aromatic primary alcohol <=> NADPH + H+ + Aromatic aldehyde (rxn14280; gapfilling)
O2 + 2 L-Dopa <=> 2 NH3 + 2 3-(3,4-Dihydroxyphenyl)pyruvate (rxn14282; conditional)
PPi + 2,4-Dioxotetrahydropyrimidine D-ribonucleotide <=> PRPP + Hydrouracil (rxn14288; gapfilling)
NADPH + 2 H+ + Quinidinone <=> NADP + Quinine (rxn14336; gapfilling)
H2O + N-Acetylmuramoyl-Ala <=> L-Alanine + N-Acetylmuramate (rxn14346; gapfilling)
NAD + Menth-8-ene-1,2-diol <=> NADH + H+ + 1-Hydroxymenth-8-en-2-one (rxn14363; conditional)
  requires: limonene-1,2-diol dehydrogenase (EC 1.1.1.297)
O2 + R-CHOH-R' <=> H2O2 + R-CO-R' (rxn14369; gapfilling)
NADP + 5beta-Pregnane-11beta,21-diol-3,20-dione <=> NADPH + H+ + Corticosterone (rxn14379; conditional)
NAD + Melilotate <=> NADH + H+ + 2-Coumarate (rxn14383; gapfilling)
NAD + R-CHOH-R' <=> NADH + H+ + R-CO-R' (rxn14386; gapfilling)
ATP + H+ + NMP <=> ADP + NDP (rxn14391; gapfilling)
H2O + 7-Isopropyl-4-methyloxepan-2-one <=> H+ + 6-Hydroxy-3,7-dimethyloctanoate (rxn14397; conditional)
NADPH + 2 H+ + Cinchoninone <=> NADP + Cinchonidine (rxn14398; gapfilling)
H2O + N-Acyl-L-homoserine lactone <=> H+ + N-Acyl-L-homoserine (rxn14399; conditional)
H2O + (Phosphate)n <=> 2 Oligophosphate (rxn15000; conditional)
(S)-Benzoin <=> 2 Benzaldehyde (rxn15008; gapfilling)
(R)-Benzoin <=> 2 Benzaldehyde (rxn15009; gapfilling)
L-Arginyl-protein => L-Arginyl-tRNA (rxn15016; gapfilling)
S-Adenosyl-L-methionine <=> 5-Methylthioadenosine + L-Homoserine lactone (rxn15017; gapfilling)
H2O + H+ + L-2,3-Diaminopropionate => 2 NH3 + Pyruvate (rxn15019; gapfilling)
(S,S)-Tartaric acid => H2O + Oxaloacetate (rxn15040; conditional)
Deoxynucleoside triphosphate <=> PPi + DNA (rxn15041; conditional)
PPi + AMP + DNA => ATP + DNA 5'-phosphate (rxn15042; conditional)
AMP + Nicotinamide ribonucleotide + DNA => NAD + DNA 5'-phosphate (rxn15043; conditional)
H2O + D-Glucose 6-sulfate => Sulfate + H+ + alpha-D-Glucose (rxn15050; gapfilling)
Phosphate + Laminariaceae => Glucose-1-phosphate + beta-D-Glucose (rxn15100; gapfilling)
Phosphate + Laminariaceae => Glucose-1-phosphate + alpha-D-Glucose (rxn15101; gapfilling)
H2O + N4-(Acetyl-beta-D-glucosaminyl)asparagine <=> L-Asparagine + N-Acetyl-beta-D-glucosamine (rxn15163; gapfilling)
ATP + alpha-Cellobiose => ADP + H+ + cellobiose 6-phoshate (rxn15195; gapfilling)
O2 + alpha-Cellobiose => H2O2 + Cellobiose-1,5-lactone (rxn15197; gapfilling)
alpha-Cellobiose <=> D-Glucosyl-D-mannose (rxn15205; gapfilling)
H2O + alpha-D-Glucuronoside => Alcohol + beta-D-Glucuronic acid (rxn15211; gapfilling)
H2O + D-Glucurono-6,2-lactone => H+ + beta-D-Glucuronic acid (rxn15215; gapfilling)
H2O + beta-L-Arabinoside => Alcohol + beta-L-Arabinose (rxn15242; gapfilling)
H2O + beta-L-Arabinoside => Alcohol + alpha-L-Arabinose (rxn15243; gapfilling)
H2O + N-Acetyl-O-acetylneuraminate <=> Acetate + H+ + N-Acetyl-alpha-neuraminate (rxn15264; gapfilling)
H2O + N-Acetyl-O-acetylneuraminate <=> Acetate + H+ + N-Acetyl-beta-neuraminate (rxn15265; gapfilling)
H2O + D-Galacturonolactone => H+ + galacturonate (rxn15294; gapfilling)
H2O + Pyrimidine 5'-nucleotide => H+ + Pyrimidine + alpha-D-Ribose 5-phosphate (rxn15312; gapfilling)
H2O + N-D-Ribosylpyrimidine => H+ + Pyrimidine + beta-D-Ribofuranose (rxn15313; gapfilling)
NAD + (S)-Propane-1,2-diol <=> NADH + H+ + L-Lactaldehyde (rxn15317; conditional)
  requires: lactaldehyde reductase (EC 1.1.1.77)
H2O + Nebularine <=> Purine + beta-D-Ribofuranose (rxn15319; gapfilling)
NADP + (S)-Propane-1,2-diol <=> NADPH + H+ + L-Lactaldehyde (rxn15345; gapfilling)
H2O + (Phosphate)n <=> Phosphate (rxn15388; conditional)
(-)-Sympatol => Methanamine + 4-Hydroxyphenylacetaldehyde (rxn15403; gapfilling)
ATP + beta-D-Sedoheptulose => ADP + H+ + Sedoheptulose 1-phosphate (rxn15430; gapfilling)
H2O + 1-Methyladenosine <=> 1-Methyladenine + beta-D-Ribofuranose (rxn15433; gapfilling)
H2O + Glycoprotein N-acetyl-D-glucosaminyl-phospho-D-mannose => H+ + N-Acetyl-beta-D-glucosamine + Glycoprotein phospho-D-mannose (rxn15458; gapfilling)
NADP + (R)-2,3-Dihydroxy-3-methylbutanoate <=> NADPH + H+ + (S)-2-Acetolactate (rxn15466; conditional)
  requires: ketol-acid reductoisomerase (EC 1.1.1.86)
H2O + Protein alpha-D-glucosyl-1,2-beta-D-galactosyl-L-hydroxylysine => beta-D-Glucose + Protein beta-D-galactosyl-L-hydroxylysine (rxn15473; gapfilling)
H2O + Protein alpha-D-glucosyl-1,2-beta-D-galactosyl-L-hydroxylysine => Protein beta-D-galactosyl-L-hydroxylysine + alpha-D-Glucose (rxn15474; gapfilling)
H2O + 3-D-Glucuronosyl-N2,6-disulfo-beta-D-glucosamine => N2,6-Disulfo-D-glucosamine + beta-D-Glucuronic acid (rxn15475; gapfilling)
H2O + CPD-19631 => beta D-Galactose + GA2 (rxn15513; conditional)
  requires: beta-galactosidase (EC 3.2.1.23)
H2O + CPD-19631 => alpha-D-Galactose + GA2 (rxn15514; conditional)
  requires: beta-galactosidase (EC 3.2.1.23)
H2O + Lacto-N-tetraose => beta-Lactose + Lacto-N-biose (rxn15525; gapfilling)
ATP + Calmodulin + Ubiquitin <=> PPi + AMP + (Ubiquitin)n-calmodulin (rxn15531; conditional)
H+ + L-methylmalonyl-CoA => CO2 + Propionyl-CoA (rxn15539; gapfilling)
H2O + Ethylenzene <=> 2 H+ + (S)-1-Phenylethanol (rxn15540; conditional)
UDP-glucose <=> UDP + Cellulose (rxn15557; conditional)
UDP-glucose <=> UDP + 1,3-alpha-D-Glucan (rxn15561; conditional)
UDP-glucose <=> UDP + Amylose (rxn15564; conditional)
H2O + Cellotriose => CELB + beta-D-Glucose (rxn15586; conditional)
H2O + Cellotriose => CELB + alpha-D-Glucose (rxn15587; conditional)
H2O + Amidines <=> NH3 + 2 Amide (rxn15589; conditional)
  requires: allantoate deiminase (EC 3.5.3.9) OR arginine deiminase (EC 3.5.3.6)
H2O + Cyclomaltodextrin <=> Amylose (rxn15592; conditional)
Phosphate + 2-alpha-D-Glucosyl-D-glucose => beta-D-Glucose + beta-D-Glucose 1-phosphate (rxn15664; gapfilling)
Phosphate + 2-alpha-D-Glucosyl-D-glucose => beta-D-Glucose 1-phosphate + alpha-D-Glucose (rxn15665; gapfilling)
NADPH + O2 + H+ + 4-Dimethylallylglycinol <=> 2 H2O + NADP + C15601 (rxn15673; conditional)
1-Methylpyrrolinium => (-)-Hygrine (rxn15734; gapfilling)

These steps belong to the pathway Other reactions. (part 3 of 37)